Creb3l3-Ppara-Sirt1 mouse
Mus musculus, CORUM

Synonyms: CREBH-PPARalpha-SIRT1 complex
Functions: regulation of protein acetylation
Cell line: Liver
Purification: coimmunoprecipitation
Reference: PMID 26438600

Subunits (3):
- Creb3l3 (cAMP responsive element binding protein 3-like 3): Cyclic AMP-responsive element-binding protein 3-like protein 3
- Ppara (peroxisome proliferator activated receptor alpha): Peroxisome proliferator-activated receptor alpha
- Sirt1 (sirtuin 1): NAD-dependent protein deacetylase sirtuin-1
